Relations of Homo sapiens GAGE12G in Comparative Toxicogenomics Database, through Pathway Commons

GAGE12G is affected by benzo[a]pyrene [PMID 27901495]; cadmium atom [PMID 24376830]; methylparaben [PMID 31745603].